Left side:
- O-acetyl-L-homoserine [O-acetyl-L-homoserine zwitterion]: CHEBI:57716; formula C6H11NO4, charge 0; SMILES CC(=O)OCC[C@H]([NH3+])C(=O)[O-]
- 3-methyl-2-oxobutanoate: CHEBI:11851; formula C5H7O3, charge -1; SMILES CC(C)C(=O)C(=O)[O-]
Right side:
- (6S)-6-amino-3,3-dimethyl-2-oxoheptanedioate [(6S)-6-ammonio-3,3-dimethyl-2-oxoheptanedioate]: CHEBI:193109; formula C9H14NO5, charge -1; SMILES CC(C)(CC[C@H]([NH3+])C(=O)[O-])C(=O)C(=O)[O-]
- acetate: CHEBI:30089; formula C2H3O2, charge -1; SMILES CC(=O)[O-]
- H(+) [hydron]: CHEBI:15378; formula H, charge 1; SMILES [H+]
Reaction SMILES (left to right): CC(=O)OCC[C@H]([NH3+])C(=O)[O-].CC(C)C(=O)C(=O)[O-]>>CC(C)(CC[C@H]([NH3+])C(=O)[O-])C(=O)C(=O)[O-].CC(=O)[O-].[H+]
Status: approved, chemically balanced.

Enzymes curated in Swiss-Prot (1 proteins, 1 organisms):
- Aspergillus flavus (strain ATCC 200026 / FGSC A1120 / IAM 13836 / NRRL 3357 / JCM 12722 / SRRC 167): flvA, Bifunctional enzyme flvA (B8NHD6; physiological direction left-to-right; experimental; PMID:31885262)

Literature: PMID:31885262

These participants make up RHEA:74631: O-acetyl-L-homoserine + 3-methyl-2-oxobutanoate = (6S)-6-amino-3,3-dimethyl-2-oxoheptanedioate + acetate + H(+)
